# CD8A
Organism: Homo sapiens

Complexes listed under this subunit:
1. CD8A-LCK complex: CD8A, LCK [CORUM, Compleat, PDB; PMID 11034334; PDB:1q69]
2. CD8_receptor: CD8A, CD8B [CellChatDB, CellPhoneDB, Cellinker, ComplexPortal; PMID 17145893, 22081144, 14755292]
3. CD8alpha-alpha complex: CD8A x2 [ComplexPortal, PDB; PMID 22081144, 14755292, 17243170; PDB:7uvf, PDB:2hp4, PDB:1cd8]